Regulator: MASTL
Type: protein
Organism: Homo sapiens
Identifier: Q96GX5
Protein name: Serine/threonine-protein kinase greatwall

Targets:
- MASTL up-regulates the activity of ARPP19 by phosphorylation at Ser62. PMID 21164014
- MASTL up-regulates the activity of ENSA by phosphorylation at Ser67. PMID 21164014
- MASTL up-regulates the activity of MASTL by phosphorylation at Ser875; regulator modified by phosphorylation:Thr194;Thr207. PMID 22354989